Organism: Homo sapiens
Source: DisGeNet, disease

Members (3):
GNAI2, PRKAR1A, TP53

Category: Malignant neoplasm of adrenal cortex